Pathway: isopentenyl diphosphate biosynthesis via DXP pathway
Organism: Shewanella putrefaciens (strain CN-32 / ATCC BAA-453)

Class: Isoprenoid biosynthesis

Sub-pathway: isopentenyl diphosphate from 1-deoxy-D-xylulose 5-phosphate
Step 3 of 6: 4-diphosphocytidyl-2-C-methyl-D-erythritol kinase, gene ispE (Sputcn32_0798), UniProt A4Y3J5, EC 2.7.1.148
  4-CDP-2-C-methyl-D-erythritol + ATP = 4-CDP-2-C-methyl-D-erythritol 2-phosphate + ADP + H(+) [RHEA:18437]
  Function: Catalyzes the phosphorylation of the position 2 hydroxy group of 4-diphosphocytidyl-2C-methyl-D-erythritol.
  Evidence for the pathway: by sequence model
Step 4 of 6: 2-C-methyl-D-erythritol 2,4-cyclodiphosphate synthase, gene ispF (Sputcn32_2754), UniProt A4Y940, EC 4.6.1.12
  4-CDP-2-C-methyl-D-erythritol 2-phosphate = 2-C-methyl-D-erythritol 2,4-cyclic diphosphate + CMP [RHEA:23864]
  Cofactors: a divalent metal cation
  Evidence for the pathway: by sequence model
Step 5 of 6: 4-hydroxy-3-methylbut-2-en-1-yl diphosphate synthase (flavodoxin), gene ispG (Sputcn32_2652), UniProt A4Y8U0, EC 1.17.7.3
  (2E)-4-hydroxy-3-methylbut-2-enyl diphosphate + oxidized [flavodoxin] + H2O + 2 H(+) = 2-C-methyl-D-erythritol 2,4-cyclic diphosphate + reduced [flavodoxin] [RHEA:43604]
  Cofactors: [4Fe-4S] cluster
  Evidence for the pathway: by sequence model
